C8y-C8y:N2b+*-*+O5x:N4y+N5x-N4y+N5x
KEGG reaction class RC02633 (atom-type changes at the reaction centre, the different atoms and the matched atoms)

Substrate-product pairs:
* [tRNA(Ile2)]-cytidine34 / [tRNA(Ile2)]-lysidine34

Reactions:
* [tRNA(Ile2)]-cytidine34 + L-Lysine + ATP <=> [tRNA(Ile2)]-lysidine34 + AMP + Diphosphate + H2O (R09597)

Orthologs:
* tRNA(Ile)-lysidine synthase [EC:6.3.4.19] (K04075)
